Candidate Homo sapiens genes, from OCR of the figure and alias matching: STAT1, STAT3, SOCS1, SOCS3, ARID5A

Caption: IL-6 signaling pathways: classical signaling via the JAK/STAT pathway, trans-signaling, trans-presentation, and intracellular signaling. Once IL-6 is produced, it binds to its specific membrane receptor, IL-6R (or CD126), inducing homodimerization of the signaling receptor component gp130 (or CD130) on the surface of cells such as hepatocytes, neutrophils, monocytes, activated B cells, and CD4 T cells (classic signaling). This homodimerization then activates cytoplasmic Janus kinases (JAKs: JAK1, JAK2, and TYK2), which phosphorylate tyrosine residues in the cytoplasmic region of gp130. The downstream signaling molecules, signal transducer, and activator of transcription 3 (STAT3), STAT1, and SH2 domain-containing protein-tyrosine phosphatase 2 (SHP2) are recruited to the tyrosine-phosphorylated motifs of gp130. These signaling molecules themselves are then phosphorylated by the aforementioned JAKs and thus translocated to the nucleus, producing the transcriptional output. Similar to how IL-6 production is controlled by both stimulatory and inhibitory components, this is also the case with respect to regulating the IL-6 intracellular transduction signal. Specifically, STAT3 has been shown to have both a positive and negative effect on the transduction pathway. In one role, it stimulates negative feedback molecules, suppressors of cytokine signaling 1 (SOCS1) and SOCS3 proteins. SOCS1 binds to and inhibits JAK, while SOCS3 inhibits the Ras-MAP kinase pathway induced by SHP2. In another role, STAT3 induces Arid5a, which selectively binds to STAT3 3′UTR and stabilizes the positive STAT3 signal. Thus, these molecules also provide a critical means of regulating the response to IL-6 and the prevention from pathologies associated with IL-6 dysregulation. IL-6 does not strictly follow the classic signaling pathway, as not all IL-6 receptors are membrane receptors. In a process called trans-signaling, IL-6 can bind to the soluble form of IL-6R (sIL-6R) in the serum. The IL-6/sIL-6R complex then activates gp130-expressing cells, even if cells lack membrane IL-6R. This may, in part, explain the pleiotropic effects of IL-6, given that gp130 is expressed in many more cells than those who express membrane IL-6R. Furthermore, cells expressing only IL-6R can present IL-6 to cells expressing only gp130 and activate the signaling pathway, in what is called trans-presentation. Lastly, extracellular IL-6 can be taken up by IL-6R and translocated to the endosomal compartment by endocytosis, where it activates gp130.
Paper: Risk Factors Associated with the Clinical Outcomes of COVID-19 and Its Variants in the Context of Cytokine Storm and Therapeutics/Vaccine Development Challenges. John Hanna, et al. Vaccines (Basel). 2021 Aug;9(8):938. PMC8402745, F4
Pathway figure: Risk Factors Associated with the Clinical Outcomes of COVID-19 and Its Variants in the Context of Cytokine Storm and Therapeutics/Vaccine Development Challenges
